# Cobalamin regulon

Organism: Nostoc sp. PCC 7120
Source: RegPrecise 3
Regulator type: RNA regulatory element
Size: 13 genes in 3 operons
Method: comparative genomics reconstruction; positions are relative to the first gene's start codon

Regulated operons:
- cfrX-btuB-btuB-cbiW-btuF1-btuC1-btuD1. Element: TTTTTCAATATCAAC... at -546 (score 61.7). Genes: cfrX (alr4027): Predicted cobalamin biosynthesis-related protein; btuB (alr4028): Outer membrane vitamin B12 receptor BtuB; btuB (alr4029): Outer membrane vitamin B12 receptor BtuB; cbiW (alr4030): Putative ferredoxin; btuF1 (alr4031): Vitamin B12 ABC transporter, B12-binding component BtuF1; btuC1 (alr4032): Vitamin B12 ABC transporter, permease component BtuC1; btuD1 (alr4033): Vitamin B12 ABC transporter, ATPase component BtuD1.
- cfrX-cbiJ. Element: TACCATTAAATAAAT... at -195 (score 34.4). Genes: cfrX (all1781): Predicted cobalamin biosynthesis-related protein; cbiJ (all1780): Cobalt-precorrin-6x reductase (EC 1.3.1.54).
- cobG-cbiC-cbiL-all0454-cbiGH. Element: TGGTAGATTACTAGA... at -109 (score 33). Genes: cobG-cbiC (all0456): Cobalamin biosynthesis protein CobG / Cobalt-precorrin-8x methylmutase (EC 5.4.1.2); cbiL (all0455): Cobalt-precorrin-2 C20-methyltransferase (EC 2.1.1.130); all0454: Putative ATP-binding protein; cbiGH (all0453): Cobalamin biosynthesis protein CbiG / Cobalt-precorrin-3b C17-methyltransferase.

Biological process: Cobalamin biosynthesis
Effector: Adenosylcobalamin
Regulator family: RF00174
Regulog: Cobalamin - Cyanobacteria
